Magel2 (MGI:MGI:1351648)
Organism: Mus musculus
Type: Gene Ontology causal activity model

Annotated activities:
- Magel2 acts causally upstream of or within positive regulation of actin nucleation [PMID 23452853]
- Magel2 has protein binding; input Fez2 [PMID 15649943]
- Magel2 has protein binding; input Ngfr [PMID 14593116]
- Magel2 has protein binding; input E2f1 [PMID 14593116]
- Magel2 has protein binding; input Fez1 [PMID 15649943]